Pathway: adenosylcobalamin biosynthesis
Organism: Eubacterium limosum

Class: Cofactor biosynthesis

Member: 5-hydroxybenzimidazole synthase BzaA, gene bzaA, UniProt A0A0K1TPY7, EC 4.1.99.23
  5-amino-1-(5-phospho-beta-D-ribosyl)imidazole + AH2 + S-adenosyl-L-methionine = 5-hydroxybenzimidazole + 5'-deoxyadenosine + formate + L-methionine + A + NH4(+) + phosphate + 2 H(+) [RHEA:53504] PMID:26246619
  Cofactors: [4Fe-4S] cluster
  Evidence for the pathway: curator inference (PMID:26246619)
Member: 5-hydroxybenzimidazole synthase BzaB, gene bzaB, UniProt A0A0K1TQ05, EC 4.1.99.23
  5-amino-1-(5-phospho-beta-D-ribosyl)imidazole + AH2 + S-adenosyl-L-methionine = 5-hydroxybenzimidazole + 5'-deoxyadenosine + formate + L-methionine + A + NH4(+) + phosphate + 2 H(+) [RHEA:53504] PMID:26246619
  Cofactors: [4Fe-4S] cluster
  Function: Together with BzaA, catalyzes the conversion of aminoimidazole ribotide (AIR) to 5-hydroxybenzimidazole (5-HBI) in a radical S-adenosyl-L-methionine (SAM)-dependent reaction. Is thus involved in the anaerobic biosynthesis of dimethylbenzimidazole (DMB), the lower axial ligand of vitamin B12 (cobalamin). Requires BzaA for catalytic activity, as BzaB alone displays no activity.
  Evidence for the pathway: curator inference (PMID:26246619)
